Organism: Homo sapiens

Regulation collected from pathway and interaction resources:
- BRD4 (Bromodomain-containing protein 4) acts on [this gene product] [HPRD, PhosphoPoint, SPIKE; PMID 15231748, 16713569]
- CDK12 (Cyclin-dependent kinase 12) acts on [this gene product] [HINT, HPRD, Lit-BM-17, PhosphoPoint; PMID 16055720, 15231748]
- CDK13 (Cyclin-dependent kinase 13) acts on [this gene product] [HPRD, PhosphoPoint, SPIKE; PMID 15231748, 16713569]
- HIPK1 (Homeodomain-interacting protein kinase 1) acts on [this gene product] [PhosphoPoint, SPIKE; PMID 15231748, 16713569]
- SRPK2 (SRSF protein kinase 2) acts on [this gene product] [HPRD, PhosphoPoint; PMID 9171351]
- Signalling regulators without a cited paper, each acts on [this gene product]: ATM [SPIKE]
- FOXP3 (Forkhead box protein P3) regulates transcription of [this gene product] [HTRIdb; PMID 20554955]
- Binding partners, no direction known: ARFGEF2 [HPRD, SPIKE; PMID 15231748, 16713569]; ASXL2 [HPRD, SPIKE; PMID 15231748, 16713569]; BAG6 [HPRD, SPIKE; PMID 15231748, 16713569]; CAP2 [HPRD, SPIKE; PMID 15231748, 16713569]; CHD3 [HPRD, Lit-BM-17, SPIKE; PMID 15383276, 16713569]; DIAPH1 [HINT, HPRD, Lit-BM-17, SPIKE; PMID 16055720, 15231748, 16713569]; FMNL1 [HINT, HPRD, Lit-BM-17, SPIKE; PMID 16055720, 15231748, 16713569]; FMNL2 [HPRD, SPIKE; PMID 15231748, 16713569]; FMNL3 [HINT, HPRD, Lit-BM-17, SPIKE; PMID 9171351, 15231748, 16713569]; FN1 [HPRD, SPIKE; PMID 15231748, 16713569]; FNBP4 [HINT, HPRD, SPIKE; PMID 33961781, 15231748, 16713569]; HNRNPUL1 [HPRD, Lit-BM-17, SPIKE; PMID 15231748, 16169070, 16713569]; HSPG2 [HPRD, SPIKE; PMID 15231748, 16713569]; HTT [DOMINO, HINT, HPRD, IntAct, Lit-BM-17, SPIKE; PMID 17161366, 9700202, 15383276, 17500595, 17145710]; IL1RAP [HPRD, SPIKE; PMID 15231748, 16713569]; LTBP3 [HPRD, SPIKE; PMID 15231748, 16713569]; MAP1LC3A [HPRD, SPIKE; PMID 15383276, 16713569]; MECP2 [HINT, HPRD, Lit-BM-17, SPIKE; PMID 14618241, 9171351, 16713569]; MMP11 [HPRD, SPIKE; PMID 15231748, 16713569]; PCBP2 [HPRD, SPIKE; PMID 15231748, 16713569]; PDCD7 [HPRD, SPIKE; PMID 15231748, 16713569]; PECAM1 [HPRD, SPIKE; PMID 15231748, 16713569]; PFKL [HPRD, SPIKE; PMID 15231748, 16713569]; PIAS1 [HPRD, SPIKE; PMID 15231748, 16713569]; PIAS3 [HPRD, SPIKE; PMID 15231748, 16713569]; PIAS4 [HPRD, SPIKE; PMID 15383276, 17145710]; PRKAR1A [HPRD, SPIKE; PMID 15231748, 16713569]; [this gene product] [HINT, HPRD; PMID 36949045, 9700202]; PSG5 [HPRD, SPIKE; PMID 15231748, 16713569]; PTPRF [HPRD, SPIKE; PMID 15231748, 16713569]
- Binding partners, no direction known: RLF [HPRD, SPIKE; PMID 15231748, 16713569]; RNPS1 [HINT, IntAct, SPIKE; PMID 17353931, 33961781, 17145710]; SDCBP2 [HuRI, IntAct; PMID 25416956, 32296183]; SERPINB9 [HPRD, SPIKE; PMID 16169070, 16713569]; SF1 [HINT, HPRD, Lit-BM-17, SPIKE; PMID 15456888, 16055720, 26420826, 38719828, 16713569]; SF3A1 [HINT, IntAct, Lit-BM-17; PMID 16055720, 35271311, 22365833]; SF3B2 [HINT, Lit-BM-17; PMID 16055720, 22365833]; SMAD4 [HPRD, SPIKE; PMID 15231748, 16713569]; SNRNP70 [HPRD, SPIKE; PMID 15231748, 16713569]; SON [HPRD, SPIKE; PMID 15231748, 16713569]; STIM2 [HPRD, SPIKE; PMID 15231748, 16713569]; U2AF2 [HINT, HPRD, SPIKE; PMID 15456888, 16055720, 16713569]; UBE2I [HPRD, SPIKE; PMID 15231748, 16713569]; UBQLN1 [HPRD, SPIKE; PMID 15231748, 16713569]; UBQLN2 [HPRD, SPIKE; PMID 15231748, 16713569]; UBQLN4 [HPRD, Lit-BM-17, SPIKE; PMID 15231748, 16713569]; UBR4 [HPRD, SPIKE; PMID 15231748]; VCL [HPRD, SPIKE; PMID 15231748, 16713569]; WASL [HPRD, SPIKE; PMID 14697212, 16713569]; YWHAG [HPRD, SPIKE; PMID 15324660]; ZCCHC10 [HINT, IntAct; PMID 33961781, 22365833]; ZCCHC8 [HPRD, SPIKE; PMID 15231748, 16713569]; ZFHX3 [HPRD, SPIKE; PMID 9171351, 16713569]; ZHX1 [HPRD, SPIKE; PMID 15383276, 16713569]; ZNF451 [HPRD, SPIKE; PMID 15231748, 16713569]

Intercellular roles and location: intracellular

Target: PRPF40A
Identifier: O75400
Protein name: Pre-mRNA-processing factor 40 homolog A